# para-Substituted 2,6-dimethoxyphenol
KEGG compound C23059

Reactions:
2 para-Substituted 2,6-dimethoxyphenol + Oxygen <=> 2 meta-Substituted 3-methoxy-1,2-benzoquinone + 2 Methanol (R13521, EC 1.14.18.13)
